Organism: Homo sapiens
Source: TRRUST v2
Content: regulatory links found by sentence-based text mining and checked by hand

Activated targets (1):
- BAG3 (BAG cochaperone 3): PMID 19282432

Targets, direction not stated (4):
- ADM (adrenomedullin): PMID 12630823
- FUS (FUS DNA/RNA binding protein): PMID 12364590
- RAD51B (RAD51 paralog B): PMID 9878257
- STAT1 (signal transducer and activator of transcription 1): PMID 12364590

Transcription factor: GTF3A (general transcription factor IIIA)
